Dermatan-NAcGal-46-disulfates (cpd26948) in ModelSEED biochemistry

formula C54H75N3O62R3S6, charge -7; SMILES *[NH2+][C@@H](CO[C@@H]1OC[C@@H](O[C@@H]2O[C@H](CO)[C@H](O)[C@H](O[C@@H]3O[C@H](CO)[C@H](O)[C@H](O[C@@H]4O[C@@H](C(=O)[O-])[C@@H](O[C@@H]5O[C@H](COS(=O)(=O)[O-])[C@H](OS(=O)(=O)[O-])[C@H](O[C@@H]6O[C@@H](C(=O)O)[C@@H](O[C@@H]7O[C@H](COS(=O)(=O)[O-])[C@H](OS(=O)(=O)[O-])[C@H](OC8O[C@@H](C(=O)[O-])[C@@H](O*)[C@H](O)[C@H]8OS(=O)(=O)[O-])[C@H]7NC(C)=O)[C@H](O)[C@H]6OS(=O)(=O)[O-])[C@H]5NC(C)=O)[C@H](O)[C@H]4O)[C@H]3O)[C@H]2O)[C@H](O)[C@H]1O)C(*)=O

Synonyms: [dermatan]-N-acetyl-galactosamine 4',6'-bissulfate; [dermatan]-N-acetyl-galactosamine 4',6'-disulfate; dermatan sulfate containing 4,6-di-O-sulfo-N-acetyl-D-galactosamine and L-iduronate 2-O-sulfate

MetaCyc Dermatan-NAcGal-46-disulfates

Formed in:
- 3-phosphoadenylylsulfate + Dermatan-NAcGal-4-sulfates <=> Adenosine 3-5-bisphosphate + H+ + Dermatan-NAcGal-46-disulfates (rxn24528, EC 2.8.2.33)
- 3-phosphoadenylylsulfate + Dermatan-Sulfate <=> Adenosine 3-5-bisphosphate + H+ + Dermatan-NAcGal-46-disulfates (rxn58597)